CCL19 (chemokine (C-C motif) ligand 19)
Signalling relations curated in SPIKE. Organism: Homo sapiens.

Interacts with: ACKR2 (IP) [PMID 16189514]